A human gene variant entry

Variations
mutations; OmimVar: 179616

Networks
Double-strand break repair (nt06506)

Diseases
T-B-Severe combined immunodeficiency (H00092)
Omenn syndrome (H02554)

This variant is RAG2 mutation.
KEGG variant 5897v1, Homo sapiens
Type: Loss of function
Gene: RAG2  recombination activating 2

References
Schwarz K et al. RAG mutations in human B cell-negative SCID. Science 274:97-9 (1996) PMID:8810255
Villa A et al. Partial V(D)J recombination activity leads to Omenn syndrome. Cell 93:885-96 (1998) PMID:9630231
